Regulon: YtrA regulon
Species: Bacillus cereus ATCC 14579
Database: RegPrecise 3
Biological process: Ramoplanin resistance
Effector: Ramoplanin
Regulator family: GntR/Others
Regulator locus tag: BC4076
Regulog: YtrA - Bacillales
Regulator type: Transcription factor
Regulation mode: repressor
Size: 4 genes in 1 operons
Method: comparative genomics reconstruction; positions are relative to the first gene's start codon

Regulated operons:
Operon ytrA-ytrB-ytrC-ytrC
  Site: TGTATTACATATAGTAGTACA at -46 (score 6.4)
  ytrA (BC4076): Transcriptional regulator, GntR family
  ytrB (BC4077): ABC-type multidrug transport system, ATPase component
  ytrC (BC4078): ABC-type multidrug transport system, permease component
  ytrC (BC4079): ABC-type multidrug transport system, permease component
